EC 2.7.8.43: lipid A phosphoethanolamine transferase (BRENDA) (part 1 of 3)
MetaCyc pathways: (Kdo)2-lipid A modification (H. pylori)

Protein in Escherichia coli: eptA (P30845) (W3110, gene eptA or pmrC) [Herrera 2010]; W3110, gene PmrA [Tran 2005]; opgE (P75785) [Bontemps-Gallo 2013]; lptA (P0ADV1) [Hicks 2018, Schultz 2017]; mcr1 (A0A0R6L508) [Stojanoski 2016]; mcr2 (A0A1C3NEV1) [Sun 2017]; studied in [Jo 2019]
Natural substrates and products in Escherichia coli: the phosphoethanolamine cycle, overview [Bontemps-Gallo 2013]
Substrates and products in Escherichia coli: enzyme EptA or PmrC catalyses the periplasmic addition of the positively charged substituent phosphoethanolamine to lipid A controlled by the PmrA transcriptional regulator and conferring resistance to cationic antimicrobial peptides, including polymyxin [Herrera 2010]; diacylphosphatidylethanolamine + arbutin -> diacylglycerol + ? (arbutin is a substrate for the phosphoethanolamine transferase) [Bontemps-Gallo 2013]; specific LPS interactions with LptA and LptC [Hicks 2018]; quantitative analysis of binding of LPS by LptA, 1:1 ratio for the LPS:LptA complex, and structure analysis of the LPS binding pocket. The entire LptA protein is affected by LPS binding, the N-terminus unfolds in the presence of LPS [Schultz 2017]; diacylphosphatidylethanolamine + lipid A -> diacylglycerol + lipid A 1-(2-aminoethyl diphosphate) [Stojanoski 2016]; diacylphosphatidylethanolamine + lipid A -> diacylglycerol + lipid A 4'-(2-aminoethyl diphosphate) [Stojanoski 2016, Sun 2017]; transfer may occur both to the 4'- and 1-phospho groups of lipid A [Stojanoski 2016]
Metals and ions in Escherichia coli: Fe3+ (required, the peptA (eptA promoter) is induced sevenfold in the presence of Fe3+) [Herrera 2010]; Zn2+ (a zinc ion is present at a conserved site in addition to three zincs more peripherally located in the active site) [Stojanoski 2016]
Activators (+) in Escherichia coli: PmrA (te enzyme EptA is activated in a PmrA-dependent manner, overview) [Herrera 2010]; arbutin (arbutin is also a substrate for phosphoethanolamine transferase stimulating its activity, increasing phosphatidylethanolamine turnover leading to accumulation of diacylglycerol toxic for bacteria) [Bontemps-Gallo 2013]
Inhibitors (-) in Escherichia coli: LpxT (role for LpxT in the reduction of enzyme EptA activity, the transcriptional regulation of lpxT gene is PmrA-independent. PmrA-dependent inhibition of LpxT is required for phosphoethanolamine decoration of lipid A) [Herrera 2010]
Function in Escherichia coli: malfunction (eptA mutants show a 20fold decrease in polymyxin B resistanc. Overexpression of LpxT in trans in Escherichia coli strain WD101 results in loss of phosphoethanolamine modification and compromised WD101 polymyxin resistance) [Herrera 2010]; physiological function (EptA-dependent lipid A modification is required for resistance to polymyxin B, EptA plays a dominant role in polymyxin resistance. Enzyme PmrA is not involved in transcription of LpxT, which catalyses the phosphorylation of lipid A at the 1-position forming 1-diphosphate lipid A increasing the negative charge of the bacterial surface. LpxT-dependent lipid A modification is regulated post-translationally. The regulation does not occur at the level of transcription, but rather following the assembly of LpxT into the inner membrane. PmrA-dependent inhibition of LpxT is required for phosphoethanolamine decoration of lipid A, which is critical for Escherichia coli to resist the bactericidal activity of polymyxin) [Herrera 2010]; malfunction (WD101, a polymyxin-resistant Escherichia coli K-12 strain, contains a mutation in the pmrA (basR) gene resulting in a pmrAC phenotype promoting polymyxin resistance) [Tran 2005]; metabolism (the polymyxin-resistant phenotype is primarily under the control of the PmrA/PmrB two-component regulatory system that is activated during growth under conditions of low pH, high Fe3+, and in a PhoP/PhoQ-dependent manner during Mg2+ starvation) [Tran 2005]; physiological function (the enzyme regulates the modification of phosphate moieties of lipid A, which may be substituted with L-4-aminoarabinose or phosphoethanolamine groups. The enzyme also regulates the catalysis of periplasmic addition of L-4-aminoarabinose to lipid A through glycosyltransferase L-4-aminoarabinose transferase (ArnT)) [Tran 2005]; physiological function (the enzyme is required for substitution of osmoregulated periplasmic glucans by phosphoethanolamine) [Bontemps-Gallo 2013]; physiological function (the LPS (lipopolysaccharide) transport (Lpt) system, a coordinated seven-subunit protein complex that spans the cellular envelope. LPS transport is driven by an ATPase-dependent mechanism dubbed the PEZ model, whereby a continuous stream of LPS molecules is pushed from subunit to subunit, functional significance of LptA oligomerization and LptC. The membrane-bound LptB, F, G and C subunits are connected to the LptD/E heterodimer in the outer membrane by periplasmic LptA. The LptB2FG tetramer extracts LPS from the outer leaflet of the inner membrane and provides the energy to drive LPS transport through an ATPase-dependent mechanism. LptA provides a continuous LPS binding surface that conveys it to the outer membrane. Mechanism of the LPS (lipopolysaccharide) transport (Lpt) system, specific LPS interactions with LptA and LptC, LptC is the intermediate between the inner membrane complex and LptA, overview) [Hicks 2018]
Function in Escherichia coli: evolution (LptA is a member of the lipopolysaccharide transport protein (Lpt) family) [Schultz 2017]; malfunction (a mutant LptA protein unable to form oligomers has an altered affinity for LPS) [Schultz 2017]; physiological function (LptA functions to transport lipopolysaccharide (LPS) through the periplasm to the outer leaflet of the outer membrane after ABC transporter MsbA flips LPS across the inner membrane. It is hypothesized that LPS binds to LptA to cross the periplasm and that the acyl chains of LPS bind to the central pocket of LptA) [Schultz 2017]; physiological function (a 6-residue-requiring zinc-binding/catalytic motif is essential for MCR2-mediated colistin resistance. The transmembrane regions TM2 and TM1 play a critical role in MCR2-mediated colistin resistance, catalytic activity depends on the correct location of MCR2 in bacterial periplasm) [Sun 2017]; physiological function (minimum inhibitory concentrations of polymyxin B and colistin for the wild-type are twice as high as those for the mutant lacking the eptA gene) [Jo 2019]
Expression in Escherichia coli: up-regulated (the peptA (eptA promoter) is induced sevenfold in the presence of Fe3+, induction is lost in enzyme mutant strain CH020 (DELTApmrA)) [Herrera 2010]
Localisation in Escherichia coli: periplasm [Herrera 2010]; inner membrane (the enzyme is located on the periplasmic side of the inner membrane) [Bontemps-Gallo 2013]; periplasm (LptA is the only component of the Lpt system that lacks a transmembrane component, as it spans the periplasmic space between the inner membrane and outer membrane complexes. LptA is bound to other Lpt components rather than floating freely in the periplasm) [Hicks 2018]; periplasm (possibly one or more LptA proteins bridges the periplasm to form a large, connected protein complex) [Schultz 2017]
Variants in Escherichia coli: generation of polymyxin-sensitive mutants of an Escherichia coli pmrAC strain WD101 producing a lipid A that lacked both the 3'-acyloxyacyl-linked myristate (C14) and L-4-aminoarabinose, even though the necessary enzymatic machinery required to synthesize L-4-aminoarabinose-modified lipid A is present. Strain WD103 is generated by P1vir transduction of the polymyxin-resistant genotype (pmrAC) of strain WD101 into the Escherichia coli lpxM mutant MLK1067, phenotype, overview. The polymyxin-sensitive parent strains MLK1067 and W3110 produce unmodified penta- or hexa-acylated lipid A, respectively. Complementation of WD103 with the vector pWSLpxM resulted in restoration of polymyxin resistance to the levels displayed by WD101, effect of lipid myristoylation on the polymyxin resistance [Tran 2005]; construction of the opgE::cml mutant, and of the opgE::Tn5 mutant by random transposon mutagenesis with Tn5 [Bontemps-Gallo 2013]; I36R1 (site-directed mutagenesis, altered lipopolysaccharide binding kinetics compared to wild-type) [Schultz 2017]; I36R1/Q148A/K149A (site-directed mutagenesis, altered lipopolysaccharide binding kinetics compared to wild-type) [Schultz 2017]; I86R1 (site-directed mutagenesis, altered lipopolysaccharide binding kinetics compared to wild-type) [Schultz 2017]; I86R1/Q148A/K149A (site-directed mutagenesis, altered lipopolysaccharide binding kinetics compared to wild-type) [Schultz 2017]; L145R1 (site-directed mutagenesis, altered lipopolysaccharide binding kinetics compared to wild-type) [Schultz 2017]; L45R1 (site-directed mutagenesis, altered lipopolysaccharide binding kinetics compared to wild-type) [Schultz 2017]; M98R1 (site-directed mutagenesis, altered lipopolysaccharide binding kinetics compared to wild-type) [Schultz 2017]; N185R1 (site-directed mutagenesis, altered lipopolysaccharide binding kinetics compared to wild-type) [Schultz 2017]; N185R1/Q148A/K149A (site-directed mutagenesis, altered lipopolysaccharide binding kinetics compared to wild-type) [Schultz 2017]; Q148A/K149A (site-directed mutagenesis, altered lipopolysaccharide binding kinetics compared to wild-type) [Schultz 2017]; S110R1 (site-directed mutagenesis, altered lipopolysaccharide binding kinetics compared to wild-type) [Schultz 2017]; T32R1 (site-directed mutagenesis, altered lipopolysaccharide binding kinetics compared to wild-type) [Schultz 2017]; V132R1 (site-directed mutagenesis, altered lipopolysaccharide binding kinetics compared to wild-type) [Schultz 2017]
Variants in Escherichia coli: V165R1 (site-directed mutagenesis, altered lipopolysaccharide binding kinetics compared to wild-type) [Schultz 2017]; D463A (mutant cannot confer robust growth to the recipient strain in presence of more than 2 mg/liter of colistin) [Sun 2017]; E244A (mutant cannot confer robust growth to the recipient strain in presence of more than 2 mg/liter of colistin) [Sun 2017]; H393A (mutant cannot confer robust growth to the recipient strain in presence of more than 2 mg/liter of colistin) [Sun 2017]; H464A (mutant cannot confer robust growth to the recipient strain in presence of more than 2 mg/liter of colistin) [Sun 2017]; H476A (mutant cannot confer robust growth to the recipient strain in presence of more than 2 mg/liter of colistin) [Sun 2017]; domain swapping between isoforms Mcr1 and Mcr2 shows that the presence of the resultant two chimeric genes can confer resistance of the colistin-susceptible strain MG1655 to up to 16 mg/liter of colistin [Sun 2017]; T283A (mutant cannot confer robust growth to the recipient strain in presence of more than 2 mg/liter of colistin) [Sun 2017]
Subunits in Escherichia coli: oligomer (the enzyme LptA arranges in an end-to-end fibrous tetramer, which forms a continuous hydrophobic groove between the LptA monomers, crystal structure analysis. Mass spectral analysis confirmes that LptA forms 2-5-member oligomers in a concentration-dependent manner when purified in vitro and that the resultant complexes are stabilized by LPS. Analysis of subunit interactions) [Hicks 2018]; according to light scattering data, LptA oligomerizes in a concentration-dependent manner. LptA is an average of a trimer in solution, and a considerably higher order oligomerization state (25mers) is predicted at a protein concentration of 0.1 mM [Schultz 2017]
Temperature optimum in Escherichia coli: 37 °C (assay at) [Bontemps-Gallo 2013, Schultz 2017]
Crystal structure in Escherichia coli: structure of the catalytic domain ofMCR1 at 1.32 A resolution. The putative nucleophile for catalysis, threonine 285, is phosphorylated in MCR1 and a zinc is present at a conserved site in addition to three zincs more peripherally located in the active site. Binding sites for the lipid A and phosphatidylethanolamine substrates are not apparent in the MCR1 structure [Stojanoski 2016]
Cloning in Escherichia coli: genetic screening identifies gene opgE, DNA and amino acid sequence determination and analysis, genetic organization of opg genes in Escherichia coli, overview. The gene is transformed into competent Escherichia coli cells to give pNF752 [Bontemps-Gallo 2013]; gene lptA, recombinant expression of C-terminally His6-tagged wild-type and mutant enzymes in Escherichia coli strain BL21(DE3)pLysS [Schultz 2017]
Purification in Escherichia coli: recombinant C-terminally His6-tagged wild-type and mutant enzymes from Escherichia coli strain BL21(DE3)pLysS by cobalt affinity chromatography, dialysis, and ultrafiltration [Schultz 2017]
Names used in Escherichia coli: EptA [Herrera 2010, Jo 2019]; PmrC [Herrera 2010]; PmrA [Tran 2005]; opgE [Bontemps-Gallo 2013]; phosphoethanolamine transferase [Bontemps-Gallo 2013]; LptA [Hicks 2018, Schultz 2017]; MCR1 [Stojanoski 2016]; MCR2 [Sun 2017]

Protein in Neisseria meningitidis: lptA (Q7DDQ9) (gene lptA) [Anandan 2012]; X5ELY0 (diverse strains, gene lptA) [Takahashi 2008]; X5ELY0 (serogroups A and B, diverse strains, overview, gene lptA) [Cox 2003]; NMB1638 (Q7DD94), lptA (Q7DDQ9) [Wanty 2013]; lptA (Q7DDQ9) [Piek 2014]
Natural substrates and products in Neisseria meningitidis: diacylphosphatidylethanolamine + lipid A -> diacylglycerol + lipid A 4'-(2-aminoethyl diphosphate) (addition of phosphoethanolamine to the phosphate group at the 4'-position of lipid A) [Takahashi 2008]; in all meningococcal strains examined, each lipid A species contains the basal diphosphorylated species, wherein a phosphate group is attached to each glucosamine residue. Also elaborated within the population of lipopolysacchride molecules are a variety of phosphoforms that contain either an additional phosphate residue, an additional phosphoethanolamine residue, additional phosphate and phosphoethanolamine residues, or an additional phosphate and two phosphoethanolamine residues in the lipid A, mass spectroscopic analyses, overview [Cox 2003]; 1,2-dipalmitoyl-sn-glycero-3-phosphoethanolamine + lipid A -> 1,2-dipalmitoyl-sn-glycerol + lipid A 1-(2-aminoethyl diphosphate) (addition of phosphoethanolamine to the phosphate group at the 1-position of lipid A) [Wanty 2013]; 1,2-dipalmitoyl-sn-glycero-3-phosphoethanolamine + lipid A -> 1,2-dipalmitoyl-sn-glycerol + lipid A 4'-(2-aminoethyl diphosphate) (addition of phosphoethanolamine to the phosphate group at the 4'-position of lipid A) [Wanty 2013]; diacylphosphatidylethanolamine + lipid A -> diacylglycerol + lipid A 4'-(2-aminoethyl diphosphate) [Wanty 2013]
Substrates and products in Neisseria meningitidis: 1,2-dihexanoyl-sn-glycero-3-phosphoethanolamine + lipid A -> 1,2-dihexanoyl-sn-glycerol + lipid A 1-(2-aminoethyl diphosphate) (low activity, addition of phosphoethanolamine to the phosphate group at the 1-position of lipid A) [Wanty 2013]; 1,2-dihexanoyl-sn-glycero-3-phosphoethanolamine + lipid A -> 1,2-dihexanoyl-sn-glycerol + lipid A 4'-(2-aminoethyl diphosphate) (low activity, addition of phosphoethanolamine to the phosphate group at the 4'-position of lipid A) [Wanty 2013]; in Neisseria meningitidis, phosphatidylethanolamine typically has acyl chains of C12 and C14 with the first position being occupied with a saturated chain and the second being unsaturated. The recombinant soluble periplasmic domain of the enzyme is active in an aqueous assay but unable to add phoshoethanolamine to lipid A in Escherichia coli strains, lipid A profiles, overview [Wanty 2013]; enzyme activity assays on the membrane-deleted LptA are performed using 4-nitrophenyl phosphoethanolamine, p-NPPE, as the substrate analogue, the enzyme is capable of cleaving the phosphoethanolamine portion from the p-NPPE chromogenic substrate [Wanty 2013]; diacylphosphatidylethanolamine + lipid A -> diacylglycerol + lipid A (2-aminoethyl diphosphate) [Piek 2014]
Metals and ions in Neisseria meningitidis: Mg2+ (metal ions present in the active site are coordinated to Thr280 and to residues conserved among the family of transferases) [Wanty 2013]; Mg2+ (required, two Mg2+ ions per enzyme molecule, binding structure model) [Wanty 2013]; three bound metal ions (two Zn2+ and a Mg2+) are implicated in catalysis [Wanty 2013]; Zn2+ (metal ions present in the active site are coordinated to Thr280 and to residues conserved among the family of transferases, interaction of the Zn2+ with the active site, binding site structure, overview. The second Zn2+ ion is coordinated by the side chains of His383, His465, and one of the oxygen atoms of the phosphate group attached to Thr280. In LptA, two types of coordination around the Zn1 are observed depending on the state of Thr280. In the case of non-phosphorylated Thr280, the coordination about Zn1 is tetrahedral with the fourth ligand being the free phosphate group. In contrast, when Thr280 is phosphorylated, a penta-coordinated metal is observed with the hydroxyl oxygen atom of Thr280 and one of the phosphate oxygen atoms each interacting weakly with the metal) [Wanty 2013]; Zn2+ (required, one Zn2+ ion per enzyme molecule coordinated tetrahedrally by the side chains of Glu240, Asp452, and His453 and the hydroxyl oxygen atom of Thr280, very strong binding to the enzyme, binding structure model) [Wanty 2013]
Activators (+) in Neisseria meningitidis: the neisserial oxidoreductase, DsbA3, contributes to the activity of LptA [Piek 2014]
Inhibitors (-) in Neisseria meningitidis: EDTA [Wanty 2013]; polymyxin (resistance to polymyxin for the enzyme is realized by oxidoreductase DsbA) [Piek 2014]
Function in Neisseria meningitidis: physiological function (the enzyme phosphoethanolamine transferase A is involved in the addition of phosphoethanolamine moieties to lipid A) [Anandan 2012]; malfunction (disruption of gene lptA leads to a approximately 10fold decrease in Neisseria meningitidis adhesion to four kinds of human endothelial and epithelial cell lines. Complementation with the lptA gene in the DELTAlptA mutant restores wild-type adherence) [Takahashi 2008]; physiological function (modification of lipooligosaccharide with phosphoethanolamine by enzyme LptA enhances meningococcal adhesion to human endothelial and epithelial cells in unencapsulated Neisseria meningitidis. LptA does not directly act as an adhesin molecule. Enzyme LptA-mediated adhesion may be masked when meningococci are encapsulated) [Takahashi 2008]; malfunction (in three enzyme mutant strains, no phosphoethanolamine residues are included in the lipid A region of the lipopolysacchride and there is no further phosphorylation of lipid A beyond one additional phosphate species) [Cox 2003]; physiological function (the enzyme is responsible for the transfer of phosphoethanolamine residues to the lipid A in several Neisseria meningitidis strains. In all meningococcal strains examined, each lipid A species contains the basal diphosphorylated species, wherein a phosphate group is attached to each glucosamine residue. Also elaborated within the population of lipopolysacchride molecules are a variety of phosphoforms that contain either an additional phosphate residue, an additional phosphoethanolamine residue, additional phosphate and phosphoethanolamine residues, or an additional phosphate and two phosphoethanolamine residues in the lipid A, mass spectroscopic analyses, overview) [Cox 2003]; evolution (ethanolamine transferases are members of the YhjW/YjdB/YijP superfamily) [Wanty 2013]; analysis of the three-dimensional structure of the soluble catalytic domain of LptA, active-site residues, structure homology, overview [Wanty 2013]; homology structure modeling of the enzyme, active-site residues and metal binding structures, crystal structure analysis, overview [Wanty 2013]; physiological function (the addition of PEA to lipid A by lipid A PEA transferase, LptA, is a major mechanism for resistance to polymyxin in Neisseria meningitidis since this species does not synthesize 4-aminoarabinose. The neisserial lipooligosaccharide phosphoethanolamine transferase A is required for resistance to polymyxin) [Wanty 2013]
Localisation in Neisseria meningitidis: periplasm [Anandan 2012]; membrane (LptA is an integral membrane protein) [Piek 2014]
Post-translational modification in Neisseria meningitidis: phosphoprotein (phosphorylation of the putative nucleophile, Thr280) [Wanty 2013]
Variants in Neisseria meningitidis: construction of a membrane-deletion mutant of the enzyme [Anandan 2012]; construction of insertional lptA mutants from 35E (L2), H44/76 (L3), and 89I (L4) backgrounds [Cox 2003]; generation of a soluble enzyme mutant by deletion of the membrane binding structure. The mutant does not confer resistance to polymyxin in transformed Escherichia coli cells, in contrast to the wild-type LptA [Wanty 2013]; neisserial LptA stability is dependent on the presence of an oxidoreductase DsbA, LptA::Hisx6 expressed in JCB571 (CKEC543), in which the chromosomal copy of dsbA has been insertionally inactivated, is not stable and is rapidly removed via proteolytic degradation [Piek 2014]
Subunits in Neisseria meningitidis: the enzyme is composed of an N-terminal transmembrane domain and a C-terminal soluble domain. Tryptic peptide mapping and analysis by MALDI-TOF/TOF mass spectrometry [Anandan 2012]; secondary-structure ribbon representation of the soluble domain of LptA, and modeling of the three-dimensional structure of LptA, overview. Possible formation of five intramolecular disulfide bonds: Cys276-Cys286, Cys327-Cys331, Cys348-Cys353, Cys402-Cys410, and Cys499-Cys540 [Wanty 2013]; x * 60000, about, sequence calculation [Piek 2014]
Molecular weight in Neisseria meningitidis: 60000 Da [Piek 2014]
Stability in Neisseria meningitidis: all three neisserial oxidoreductases, including DsbA1, DsbA2 and DsbA3, contribute to resistance to polymyxin [Piek 2014]
Crystal structure in Neisseria meningitidis: recombinant His-tagged membrane-deletion mutant enzyme, mixing of 0.001 ml of 5.2 mg/ml protein in 50 mM HEPES, pH 8.0, 50 mM sodium chloride, with 0.001 ml of crystallization solution containing 23-26% PEG 8000, 100 mM ammonium sulfate, 100 mM HEPES, pH 7.58.0, 15 mM n-dodecyl-N,N-dimethylamine-N-oxide, and 200 nl of microseeding solution, 20°C, 3-5 days, method optimization, X-ray diffraction structure determination and analysis at 1.7 A resolution [Anandan 2012]; purified recombinant His6-tagged soluble catalytic domain of LptA, free and selenomethionine-labeled, or in complex with Zn2+ and a truncated form of substrate 1,2-dihexanoyl-sn-glycero-3-phosphoethanolamine, X-ray diffraction structure determination and analysis at 1.43-1.78 A resolution, molecular replacement. and modeling [Wanty 2013]
Cloning in Neisseria meningitidis: recombinant expression of His-tagged membrane-deletion mutant enzyme in Escherichia coli strain BL21(DE3)pLysS [Anandan 2012]; gene lptA, expression from a a multicopy plasmid in Neisseria meningitidis, construction of an lptA-FLAG epitope-tagged fusion Neisseria meningitidis strain HT1295 from strain H44/76 [Takahashi 2008]; gene lptA [Cox 2003]; gene lptA, recombinant expression of wild-type and soluble (membrane-deleted) C-terminally His6-tagged enzyme in Escherichia coli DELTAdsbA mutant strain JCB571 from plasmids pCMK255 and pCMK527, expression of wild-type enzyme confers resistance to polymyxin in Escherichia coli, while expression of the truncated soluble mutant does not [Wanty 2013]; recombinant expression of wild-type and selenomethionine-labeled His6-tagged soluble periplasmic domain of the enzyme in Escherichia coli strains CKEC272 and CKEC580 [Wanty 2013]; gene lptA, DNA and amino acid sequence determination and analysis, genotyping in Neisseria, recombinant expression of His6-tagged enzyme in Escherichi coli strain JCB570 and in Neisseria meningitidis from low copy expression vector pCMK1001. In Escherichia coli, the stability and activity of neisserial LptA::Hisx6 is entirely dependent upon the coexpression of the EcDsbA oxidoreductase. Although expression of LptA::Hisx6 and EcDsbA in Escherichia coli results in a 32fold increase in polymyxin resistance, the proportion of lipid A headgroups substituted with PEA rises to 26% [Piek 2014]
Purification in Neisseria meningitidis: recombinant His-tagged membrane-deletion mutant enzyme from Escherichia coli strain BL21(DE3)pLysS by nickel affinity chromatography and dialysis [Anandan 2012]; recombinant wild-type and selenomethionine-labeled His6-tagged soluble periplasmic domain of the enzyme from Escherichia coli by nickel affinity chromatography [Wanty 2013]; recombinant His6-tagged enzyme from Escherichi coli strain JCB570 and Neisseria meningitidis by nickel affinity chromatography and ultrafiltration [Piek 2014]
Names used in Neisseria meningitidis: NmLptA [Anandan 2012]; phosphoethanolamine transferase A [Anandan 2012, Wanty 2013]; LptA [Takahashi 2008, Cox 2003, Wanty 2013, Piek 2014]; PEA transferase [Takahashi 2008]; LPS phosphoethenolamine transferase for lipid A [Cox 2003]; lipid A PEA transferase [Wanty 2013]; lipooligosaccharide phosphoethanolamine transferase A [Wanty 2013]; sNMLptA [Wanty 2013]; lipid A phosphoethanolamine transferase [Piek 2014]

Protein in Campylobacter jejuni: A0A3X8T8A0 (gene cj0256 or eptC) [Cullen 2013, Cullen 2012]; A0A3X8T8A0 (gene cj0256) [Cullen 2010]; A0A3Z8TVG8 [Fage 2014]
Natural substrates and products in Campylobacter jejuni: diacylphosphatidylethanolamine + flagellar rod protein FlgG -> ? [Cullen 2013, Cullen 2012, Cullen 2010, Fage 2014]; diacylphosphatidylethanolamine + lipid A -> diacylglycerol + lipid A 1-(2-aminoethyl diphosphate) [Cullen 2013, Cullen 2012, Cullen 2010, Fage 2014]; diacylphosphatidylethanolamine + lipid A -> diacylglycerol + lipid A 4'-(2-aminoethyl diphosphate) [Cullen 2013, Cullen 2012, Cullen 2010, Fage 2014]; enzyme EptC catalyzes the addition of phosphoethanolamine to the first heptose sugar (Hep I) of the inner core oligosaccharide of Campylobacter jejuni lipooligosaccharide [Cullen 2013]; the lipid A of Campylobacter jejuni is characterized by longer secondary acyl chains attached to the 2' and 3' positions of the molecule and by the addition of phosphoethanolamine to the phosphate groups attached at the 1 and 4' positions of the disaccharide backbone. The disaccharide backbone of Campylobacter jejuni lipid A is not composed solely of glucosamine residues, but can be replaced with the analogue 2,3-diamino-2,3-dideoxy-D-glucopyranose [Cullen 2010]; pEtN transferase, EptC, modifies an array of cell-surface molecules and the N-linked glycans of numerous glycoproteins [Fage 2014]
Substrates and products in Campylobacter jejuni: diacylphosphatidylethanolamine + flagellar rod protein FlgG -> ? (FlgG is modified at a single site Thr75, EptC is unable to modify other amino acids (e.g. serine and tyrosine), mass spectroscopic analysis, overview) [Cullen 2012]; diacylphosphatidylethanolamine + flagellar rod protein FlgG -> ? (usage of recombinant C-terminally His6-tagged substrate protein) [Cullen 2010]; diacylphosphatidylethanolamine + flagellar rod protein FlgG -> ? (EptC transfers phosphoethanolamine from the head groups of phosphatidylethanolamine onto Thr75 of FlgG proteins) [Fage 2014]; diacylphosphatidylethanolamine + lipid A -> diacylglycerol + lipid A 1-(2-aminoethyl diphosphate) (EptC transfers phosphoethanolamine from the head groups of phosphatidylethanolamine onto the LOS core and phosphates of lipid A) [Fage 2014]; diacylphosphatidylethanolamine + lipid A -> diacylglycerol + lipid A 4'-(2-aminoethyl diphosphate) (EptC transfers phosphoethanolamine from the head groups of phosphatidylethanolamine onto the LOS core and phosphates of lipid A) [Fage 2014]
Metals and ions in Campylobacter jejuni: Zn2+ (zinc-binding residues of the phosphoenzyme intermediate, overview. The cEptC active site contains a tetrahedrally coordinated zinc ion and a putative nucleophilic threonine, Thr266, covalently bound to a phosphoryl group to form phosphothreonine) [Fage 2014]
Function in Campylobacter jejuni: malfunction (strains lacking gene eptC show decreased commensal colonization of chick ceca and reduced colonization of BALB/cByJ mice compared to wild-type strains) [Cullen 2013]; physiological function (the enzyme EptC serves a dual role in modifying the flagellar rod protein, FlgG, and the lipid A domain lipooligosaccharide with a pEtN residue. The enzyme also catalyzes the addition of phosphoethanolamine to the first heptose sugar of the inner core oligosaccharide of lipooligosaccharide, a fourth enzymatic target. Modification of Campylobacter jejuni lipid A with phosphoethanolamine results in increased recognition by the human Toll-like receptor 4-myeloid differentiation factor 2 complex, along with providing resistance to relevant mammalian and avian antimicrobial peptides (i.e., defensins). Modification of surface structures with phosphoethanolamine by EptC is key to its ability to promote commensalism in an avian host and to survive in the mammalian gastrointestinal environment. Modification of FlgG is required for efficient flagellar production and motility) [Cullen 2013]; malfunction (the eptC-deficient Campylobacter jejuni strain shows a dramatic decrease in resistance to polymyxin B when compared with wild-type, indicating a loss of phosphoethanolamine modification of the lipid A backbone. Campylobacter strains expressing site-directed FlgG mutants show defects in motility arise directly from the loss of phophoethanolamine modification of FlgG, phenotypes, overview) [Cullen 2012]; physiological function (the enzyme EptC serves a dual role in modifying the flagellar rod protein, FlgG, and the lipid A domain lipooligosaccharide with a pEtN residue) [Cullen 2012]; malfunction (deletion of gene cj0256 results in the loss of phosphoethanolamine modification of lipid A and sensitivity to CAMPs, polymyxin B. Cj0256 mutants show decreased motility and greatly reduced flagella production. Interruption of cj0256 results in the absence of pEtN modifications on lipid A as well as FlgG. The cj0256 mutant showed a 20fold increase in sensitivity to the cationic antimicrobial peptide, polymyxin B, as well as a decrease in motility) [Cullen 2010]; physiological function (the enzyme modifies two periplasmic targets, a membrane lipid A and a flagellar protein. It is required for efficient motility and flagella production) [Cullen 2010]; evolution (the eptC gene (locus tag Cj0256) is clustered in a family of inner-membrane metalloenzymes (COG2194) containing a fivehelix transmembrane domain and a periplasmic catalytic domain that is currently grouped in the sulfatase family) [Fage 2014]
Function in Campylobacter jejuni: identification of identify zinc-ligand residues, a putative nucleophile and conserved active-site residues required for in vivo activity from the crystal structure, active-site architecture of cEptC, overview [Fage 2014]; physiological function (the foodborne enteric pathogen Campylobacter jejuni decorates a variety of its cell-surface structures with phosphoethanolamine. Modifying lipid A with phosphoethanolamine promotes cationic antimicrobial peptide resistance. Modifications of the Campylobacter jejuni surface structures with phosphoethanolamine promote flagellar assembly, motility, cationic antimicrobial peptide resistance and host intestinal colonization) [Fage 2014]
Localisation in Campylobacter jejuni: periplasm [Cullen 2010]; inner membrane (phosphoethanolamine modification occurs on the periplasmic side of the inner membrane, where enzyme EptC transfers head groups from the phospholipid phosphoethanolamine to target molecules. EptC is predicted to be anchored to the inner membrane by a five-helix transmembrane domain, with its sulfatase-like catalytic domain positioned in the periplasm) [Fage 2014]
Post-translational modification in Campylobacter jejuni: phosphoprotein (the cEptC active site contains a putative nucleophilic threonine, Thr266, covalently bound to a phosphoryl group to form phosphothreonine. Phospho-Thr266 mimics an enzyme reaction intermediate representing the first step in a two-step transferase reaction) [Fage 2014]

References:
[Herrera 2010] Herrera, C.M.; Hankins, J.V.; Trent, M.S. Activation of PmrA inhibits LpxT-dependent phosphorylation of lipid A promoting resistance to antimicrobial peptides (2010), Mol. Microbiol., 76, 1444-1460.
[Anandan 2012] Anandan, A.; Piek, S.; Kahler, C.; Vrielink, A. Cloning, expression, purification and crystallization of an endotoxin-biosynthesis enzyme from Neisseria meningitidis (2012), Acta Crystallogr. Sect. F, 68, 1494-1497.
[Takahashi 2008] Takahashi, H.; Carlson, R.W.; Muszynski, A.; Choudhury, B.; Kim, K.S.; Stephens, D.S.; Watanabe, H. Modification of lipooligosaccharide with phosphoethanolamine by LptA in Neisseria meningitidis enhances meningococcal adhesion to human endothelial and epithelial cells (2008), Infect. Immun., 76, 5777-5789.
[Cullen 2013] Cullen, T.W.; O'Brien, O.P.; Hendrixson, D.R.; Giles, D.K.; Hobb, R.I.; Thompson, S.A.; Brodbelt, J.S.; Trent, M.S.; Infect. Immun. 81, 430-4440 (2013) EptC of Campylobacter jejuni mediates phenotypes involved in host interactions and virulence
[Cox 2003] Cox, A.D.; Wright, J.C.; Li, J.; Hood, D.W.; Moxon, E.R.; Richards, J.C. Phosphorylation of the lipid A region of meningococcal lipopolysaccharide: identification of a family of transferases that add phosphoethanolamine to lipopolysaccharide (2003), J. Bacteriol., 185, 3270-3277.
[Tran 2005] Tran, A.X.; Lester, M.E.; Stead, C.M.; Raetz, C.R.; Maskell, D.J.; McGrath, S.C.; Cotter, R.J.; Trent, M.S.; J. Biol. Chem. 280, 28186-28194 (2005) Resistance to the antimicrobial peptide polymyxin requires myristoylation of Escherichia coli and Salmonella typhimurium lipid A
[Cullen 2012] Cullen, T.W.; Madsen, J.A.; Ivanov, P.L.; Brodbelt, J.S Trent, M.S.: Characterization of unique modification of flagellar rod protein FlgG by Campylobacter jejuni lipid A phosphoethanolamine transferase, linking bacterial locomotion and antimicrobial peptide resistance (2012), J. Biol. Chem., 287, 326-3336.
[Wanty 2013] Wanty, C.; Anandan, A.; Piek, S.; Walshe, J.; Ganguly, J.; Carlson, R.W.; Stubbs, K.A.; Kahler, C.M.; Vrielink, A. The structure of the neisserial lipooligosaccharide phosphoethanolamine transferase A (LptA) required for resistance to polymyxin (2013), J. Mol. Biol., 425, 3389-3402.
[Cullen 2010] Cullen, T.; Trent, M.; Proc. Natl. Acad. Sci. USA 107, 5160-5165 (2010) A link between the assembly of flagella and lipooligosaccharide of the gram-negative bacterium Campylobacter jejuni
[Piek 2014] Piek, S.; Wang, Z.; Ganguly, J.; Lakey, A.M.; Bartley, S.N.; Mowlaboccus, S.; Anandan, A.; Stubbs, K.A.; Scanlon, M.J.; Vrielink, A.; Azadi, P.; Carlson, R.W.; Kahler, C.M. The role of oxidoreductases in determining the function of the neisserial lipid A phosphoethanolamine transferase required for resistance to polymyxin (2014), PLoS ONE, 9, e106513.
[Fage 2014] Fage, C.D.; Brown, D.B.; Boll, J.M.; Keatinge-Clay, A.T.; Trent, M.S. Crystallographic study of the phosphoethanolamine transferase EptC required for polymyxin resistance and motility in Campylobacter jejuni (2014), Acta Crystallogr. Sect. D, 70, 2730-2739.
[Bontemps-Gallo 2013] Bontemps-Gallo, S.; Cogez, V.; Robbe-Masselot, C.; Quintard, K.; Dondeyne, J.; Madec, E.; Lacroix, J.M. Biosynthesis of osmoregulated periplasmic glucans in Escherichia coli: the phosphoethanolamine transferase is encoded by opgE (2013), BioMed Res. Int., 2013, 371429.
[Hicks 2018] Hicks, G.; Jia, Z. Structural basis for the lipopolysaccharide export activity of the bacterial lipopolysaccharide transport system (2018), Int. J. Mol. Sci., 19, E2680 .
[Schultz 2017] Schultz, K.M.; Lundquist, T.J.; Klug, C.S. Lipopolysaccharide binding to the periplasmic protein LptA (2017), Protein Sci., 26, 1517-1523 .
[Stojanoski 2016] Stojanoski, V.; Sankaran, B.; Prasad, B.V.V.; Poirel, L.; Nordmann, P.; Palzkill, T. Structure of the catalytic domain of the colistin resistance enzyme MCR-1 (2016), BMC Biol., 14, 81 .
[Sun 2017] Sun, J.; Xu, Y.; Gao, R.; Lin, J.; Wei, W.; Srinivas, S.; Li, D.; Yang, R.-S.; Li, X.-P.; Liao, X.-P.; Liu, Y.-H.; Feng, Y. Deciphering MCR-2 colistin resistance (2017), mBio, 8, e00625 .
[Jo 2019] Jo, S.; Park, H.; Song, W.; Kim, S.; Kim, E.; Yang, Y.; Kim, J.; Kim, B.; Kim, Y. Structural characterization of phosphoethanolamine-modified lipid A from probiotic Escherichia coli strain Nissle 1917 (2019), RSC Adv., 9, 19762-19771 .